Relations between molecules in a Homo sapiens pathway from PathBank.
The pairs below are inferred automatically from reactions and complexes. Any citations are for those, not for the pair itself.

- ABAT catalyses a step that precedes the step catalysed by ALDH2; ALDH6A1 [PMID 1527093, 6418146, 10947204, 11238307, 15304357].
- ACACA catalyses a step that precedes the step catalysed by MLYCD [PMID 10455107, 20952656].
- ACADM catalyses a step that precedes the step catalysed by ACSS1, ACSS3; ECHS1 [PMID 1047780, 2565344, 3035565, 3597357, 7558027, 7698750 and 19 more]; PCCA, PCCB [PMID 2565344, 3460076, 8188292].
- ACAT1 catalyses a step that precedes the step catalysed by ACACA [PMID 5725512, 17371050, 20952656]; ACAT2 [PMID 5725512, 15733928, 17371050]; ACSS1 [PMID 676035, 4326157, 11150295, 16788062, 17371050, 17762044 and 2 more]; ACSS3 [PMID 16788062, 17371050, 17762044, 20167786, 34289383]; ALDH2; ALDH6A1 [PMID 676035, 1527093, 6418146, 10947204, 17371050, 20167786 and 1 more]; BCKDHA, DBT [PMID 676035, 1429740, 2188967, 2365818, 2914958, 3718468 and 8 more]; BCKDHB [PMID 676035, 1429740, 2188967, 2365818, 2699399, 2914958 and 10 more]; DLD [PMID 676035, 1429740, 1542694, 2188967, 2365818, 2914958 and 19 more].
- ACAT2 catalyses a step that precedes the step catalysed by ACACA [PMID 15733928, 20952656]; ACAT1 [PMID 5725512, 15733928, 17371050]; ACSS1, ACSS3 [PMID 15733928]; ALDH2; ALDH6A1 [PMID 10947204, 15733928]; BCKDHA, BCKDHB, DBT, DLD [PMID 2365818, 3718468, 9621512, 15733928].
- ACSS1 catalyses a step that precedes the step catalysed by ACACA [PMID 20952656]; ACADM [PMID 2565344, 3035565, 7061426, 7150652, 7698750, 8276399 and 7 more]; ACAT1 [PMID 676035, 4326157, 11150295, 16788062, 17371050, 17762044 and 2 more]; ACAT2 [PMID 15733928]; ACSS3; PCCA, PCCB [PMID 3460076, 8188292, 11150295].
- ACSS3 catalyses a step that precedes the step catalysed by ACADM [PMID 7061426, 7150652, 8717435, 11768308, 16906315]; ACSS1, PCCA, PCCB.
- ALDH2 catalyses a step that precedes the step catalysed by ABAT [PMID 15304357].
- ALDH6A1 catalyses a step that precedes the step catalysed by ACACA [PMID 1527093, 10947204, 20952656]; ACADM [PMID 1527093, 2565344, 3035565, 7698750, 8276399, 10947204 and 3 more]; ACAT1 [PMID 676035, 1527093, 6418146, 10947204, 17371050]; ACAT2 [PMID 1527093, 15733928]; ACSS1, ACSS3; PCCA, PCCB [PMID 1527093, 3460076, 6765947, 8188292, 8434582, 10947204 and 2 more].
- Each of BCKDHA, BCKDHB, DBT catalyses a step that precedes the step catalysed by PCCA, PCCB [PMID 3718468, 8434582].
- DLD catalyses a step that precedes the step catalysed by ACAT1 [PMID 676035, 3174635, 9045657, 12372595, 16049940, 16436377 and 2 more]; ACAT2; PCCA, PCCB [PMID 3718468, 8434582].
- ECHS1 catalyses a step that precedes the step catalysed by ACADM [PMID 1047780, 2565344, 3035565, 7698750, 7923814, 8188708 and 15 more]; ALDH2 [PMID 12654921, 20195903, 20490924]; ALDH6A1 [PMID 1527093, 6418146, 8188708, 10947204, 11580916]; HIBCH [PMID 8824301, 13457352, 26251176].
- HIBCH catalyses a step that precedes the step catalysed by ACAT1 [PMID 3709573, 5725512, 8824301, 13457352, 17371050]; ACAT2 [PMID 8824301, 13457352, 15733928]; ALDH6A1 [PMID 1527093, 8824301, 10947204, 13457352]; BCKDHA, BCKDHB, DBT [PMID 2188967, 2365818, 3718468, 7918575, 8824301, 9621512 and 4 more]; DLD [PMID 2188967, 2365818, 3174635, 3718468, 7918575, 8076640 and 12 more]; ECHS1.
- LDHAL6B catalyses a step that precedes the step catalysed by BCKDHA, BCKDHB, DBT, DLD.
- MLYCD catalyses a step that precedes the step catalysed by ACACA.
- Each of PCCA, PCCB catalyses a step that precedes the step catalysed by MCEE [PMID 3460076, 6765947, 8188292, 8434582, 11481338, 13752080 and 2 more].
- Coenzyme A is consumed under control of ACAT1, ACAT2, ALDH6A1, BCKDHA, BCKDHB, DBT, DLD, HIBCH.
- 2-hydroxybutyric acid is consumed under control of LDHAL6B [PMID 10108, 21765].
- acetoacetyl-CoA is consumed under control of ACAT1, ACAT2.
- acetyl-CoA is consumed under control of ACACA, ACAT1, ACAT2.
- Each of water, (S)-methylmalonaldehydic acid is consumed under control of ALDH2, ALDH6A1.
- ATP is consumed under control of ACACA, PCCA, PCCB.
- (S)-methylmalonyl-CoA is consumed under control of MCEE [PMID 11481338, 13934211].
- acryloyl-CoA is consumed under control of ACADM, ECHS1.
- malonyl-CoA is consumed under control of MLYCD.
- propionyl-CoA is consumed under control of ACADM, ACSS1, ACSS3; PCCA, PCCB [PMID 6765947, 13752080, 16023992].
- NAD(+) is consumed under control of ALDH2, ALDH6A1, BCKDHA, BCKDHB, DBT, DLD.
- Each of adenosine 5'-monophosphate, pantetheine, propionic acid, propanoyl-AMP is consumed under control of ACSS1, ACSS3.
- beta-alanine is consumed under control of ABAT [PMID 15304357].
- hydrogencarbonate is consumed under control of ACACA [PMID 7732023, 9099716, 10677481, 16854592, 17223360, 18455495 and 6 more]; PCCA, PCCB [PMID 3460076, 8188292, 8434582].
- 3-oxopropanoic acid is consumed under control of ALDH6A1.
- 3-hydroxypropanoyl-CoA is consumed under control of ECHS1, HIBCH.
- 2-oxobutanoic acid is consumed under control of BCKDHA, BCKDHB, DBT, DLD, LDHAL6B.
- 2-oxoglutaric acid is consumed under control of ABAT.
- 3-hydroxypropionic acid is consumed under control of HIBCH.
- Malonyl-CoA semialdehyde is used to produce 3-hydroxypropanoyl-CoA, malonyl-CoA.
- Coenzyme A is used to produce 3-hydroxypropanoyl-CoA, NADH, acetyl-CoA, carbon dioxide, hydrogencarbonate, propionyl-CoA.
- 2-hydroxybutyric acid is used to produce 2-oxobutanoic acid.
- acetoacetyl-CoA is used to produce acetyl-CoA.
- acetyl-CoA is used to produce ADP, Coenzyme A, acetoacetyl-CoA, malonyl-CoA, phosphoric acid.
- water is used to produce NADH, methylmalonic acid, propionyl-CoA; hydrogencarbonate [PMID 7011879, 7574487, 7672338, 10677517, 10938543, 11101628 and 10 more].
- succinyl-CoA is used to produce (R)-methylmalonyl-CoA.
- Each of ATP, hydrogencarbonate is used to produce (S)-methylmalonyl-CoA, ADP, dihydrogen, malonyl-CoA, phosphoric acid.
- (R)-methylmalonyl-CoA is used to produce succinyl-CoA.
- (S)-methylmalonyl-CoA is used to produce (R)-methylmalonyl-CoA [PMID 11481338, 13934211].
- acryloyl-CoA is used to produce 3-hydroxypropanoyl-CoA, propionyl-CoA.
- malonyl-CoA is used to produce Malonyl-CoA semialdehyde, acetyl-CoA.
- propionyl-CoA is used to produce ADP, ATP, acryloyl-CoA, dihydrogen, pantetheine, propanoyl-AMP; (S)-methylmalonyl-CoA [PMID 6765947, 13752080, 16023992].
- NAD(+) is used to produce NADH, acetyl-CoA, carbon dioxide, hydrogencarbonate, methylmalonic acid, propionyl-CoA.
- adenosine 5'-monophosphate is used to produce ATP, pantetheine; propanoyl-AMP [PMID 1924964, 2009071, 2884217, 7341659, 10843999].
- L-valine is used to produce (S)-methylmalonaldehydic acid.
- pantetheine is used to produce adenosine 5'-monophosphate, propionyl-CoA.
- Each of beta-alanine, 2-oxoglutaric acid is used to produce 3-oxopropanoic acid, L-glutamic acid.
- 3-oxopropanoic acid is used to produce NADH, acetyl-CoA, carbon dioxide.
- 3-hydroxypropanoyl-CoA is used to produce 3-hydroxypropionic acid, Coenzyme A, Malonyl-CoA semialdehyde, acryloyl-CoA.
- (S)-methylmalonaldehydic acid is used to produce NADH, hydrogencarbonate, methylmalonic acid, propionyl-CoA.
- propionic acid is used to produce propanoyl-AMP.
- 2-oxobutanoic acid is used to produce 2-hydroxybutyric acid, NADH, propionyl-CoA.
- 3-hydroxypropionic acid is used to produce 3-hydroxypropanoyl-CoA.
- propanoyl-AMP is used to produce propionic acid, propionyl-CoA; adenosine 5'-monophosphate [PMID 1924964, 2009071, 2884217, 7341659, 10843999].
- ABAT controls production of 3-oxopropanoic acid, L-glutamic acid.
- ACACA controls production of ADP, malonyl-CoA, phosphoric acid.
- ACADM controls production of acryloyl-CoA, propionyl-CoA.
- Each of ACAT1, ACAT2 controls production of Coenzyme A, acetoacetyl-CoA, acetyl-CoA.
- ACSS1 controls production of pantetheine, propanoyl-AMP, propionic acid, propionyl-CoA; adenosine 5'-monophosphate [PMID 4326157, 11150295].
- ACSS3 controls production of adenosine 5'-monophosphate, pantetheine, propanoyl-AMP, propionic acid, propionyl-CoA.
- ALDH2 controls production of NADH, methylmalonic acid.
- ALDH6A1 controls production of NADH, acetyl-CoA, carbon dioxide; propionyl-CoA [PMID 1527093, 10947204]; hydrogencarbonate [PMID 10947204].
- Each of BCKDHA, BCKDHB, DBT, DLD controls production of NADH, propionyl-CoA.
- ECHS1 controls production of acryloyl-CoA [PMID 25125611]; 3-hydroxypropanoyl-CoA.
- HIBCH controls production of 3-hydroxypropanoyl-CoA, 3-hydroxypropionic acid, Coenzyme A.
- LDHAL6B controls production of 2-hydroxybutyric acid [PMID 10108, 21765]; 2-oxobutanoic acid.
- MCEE controls production of (R)-methylmalonyl-CoA [PMID 11481338, 13934211].
- MLYCD controls production of acetyl-CoA.
- Each of PCCA, PCCB controls production of (S)-methylmalonyl-CoA [PMID 6765947, 13752080, 16023992]; ADP, dihydrogen.
- Coenzyme A reacts with (S)-methylmalonaldehydic acid, 2-oxobutanoic acid, 3-hydroxypropionic acid, 3-oxopropanoic acid, NAD(+), acetoacetyl-CoA, water.
- acetyl-CoA reacts with ATP, hydrogencarbonate.
- water reacts with (S)-methylmalonaldehydic acid, NAD(+).
- ATP reacts with hydrogencarbonate, propionyl-CoA.
- propionyl-CoA reacts with adenosine 5'-monophosphate, diphosphate(4-), hydrogencarbonate.
- NAD(+) reacts with (S)-methylmalonaldehydic acid, 2-oxobutanoic acid, 3-oxopropanoic acid.
- adenosine 5'-monophosphate reacts with diphosphate(4-), propionic acid.
- pantetheine reacts with propanoyl-AMP.
- beta-alanine reacts with 2-oxoglutaric acid.
- Found in complexes with one another: BCKDHA, BCKDHB, DBT, DLD [PMID 3593587, 10745006, 14681455, 17329260].
- Found in complexes with one another: PCCA, PCCB [PMID 6765947, 14681455, 20725044, 29033250].

Genes (20): ABAT, ACACA, ACADM, ACAT1, ACAT2, ACSS1, ACSS3, ALDH2, ALDH6A1, BCKDHA, BCKDHB, DBT, DLD, ECHS1, HIBCH, LDHAL6B, MCEE, MLYCD, PCCA, PCCB
Small molecules (35): (R)-methylmalonyl-CoA; (S)-methylmalonaldehydic acid; (S)-methylmalonyl-CoA; 2-hydroxybutyric acid; 2-oxobutanoic acid; 2-oxoglutaric acid; 3-hydroxypropanoyl-CoA; 3-hydroxypropionic acid; 3-oxopropanoic acid; ADP; ATP; Coenzyme A; L-glutamic acid; L-valine; Malonyl-CoA semialdehyde; NAD(+); NADH; acetoacetyl-CoA; acetyl-CoA; acryloyl-CoA; adenosine 5'-monophosphate; beta-alanine; carbon dioxide; dihydrogen; diphosphate(4-); hydrogencarbonate; malonyl-CoA; methylmalonic acid; pantetheine; phosphoric acid; propanoyl-AMP; propionic acid; propionyl-CoA; succinyl-CoA; water

Pathway: Malonic Aciduria